Gluconeogenesis in Leishmania mexicana

Class: Carbohydrate biosynthesis

Member: Triosephosphate isomerase, UniProt P48499, EC 5.3.1.1
  D-glyceraldehyde 3-phosphate = dihydroxyacetone phosphate [RHEA:18585]
  Location: Cytoplasm. Glycosome
